Gprc6a (MGI:MGI:2429498)
Organism: Mus musculus
Type: Gene Ontology causal activity model

Annotated activities:
- Gprc6a has G protein-coupled receptor activity [direct assay: PMID 16199532]
- Gprc6a acts causally upstream of or within calcium-mediated signaling [direct assay: PMID 16199532]
- Gprc6a acts causally upstream of or within G protein-coupled receptor signaling pathway [direct assay: PMID 16199532]
Other statements:
- Gprc6a (located in cell surface) [direct assay: PMID 16199532]